Pyrazines
Homo sapiens, Comparative Toxicogenomics Database, MeSH D011719

Pyrazines results in decreased expression of protein:
- GSTA1, GSTM1 (PMID 7986210)

Pyrazines analog results in increased expression of mRNA:
- GCLC (PMID 25056784)

Interactions in context:
- Pyrazines binds to and results in increased activity of [CHRNA4 protein binds to CHRNB2 protein] (PMID 21962147)
